MNXR112883: 16-hydroxypalmitate,NADPH:oxygen oxidoreductase (10-hydroxylating)

Reaction: 2 H(+) + 16-hydroxyhexadecanoate + O2 + NADPH = NADP(+) + 10,16-Dihydroxyhexadecanoic acid + H2O
Mass and charge balanced.
Compounds:
- H(+) (MNXM1; mnx:PROTON), H, charge 1, SMILES [H+]
- 16-hydroxyhexadecanoate (MNXM2459; chebi:55329), C16H31O3, charge -1, SMILES O=C([O-])CCCCCCCCCCCCCCCO
- O2 (MNXM735438; chebi:15379), O2, charge 0, SMILES O=O
- NADPH (MNXM738702; chebi:57783), C21H26N7O17P3, charge -4, SMILES NC(=O)C1=CN([C@@H]2O[C@H](COP(=O)([O-])OP(=O)([O-])OC[C@H]3O[C@@H](N4C=NC5=C4N=CN=C5N)[C@H](OP(=O)([O-])[O-])[C@@H]3O)[C@@H](O)[C@H]2O)C=CC1
- NADP(+) (MNXM5; chebi:58349), C21H25N7O17P3, charge -3, SMILES NC(=O)C1=CC=C[N+]([C@@H]2O[C@H](COP(=O)([O-])OP(=O)([O-])OC[C@H]3O[C@@H](N4C=NC5=C4N=CN=C5N)[C@H](OP(=O)([O-])[O-])[C@@H]3O)[C@@H](O)[C@H]2O)=C1
- 10,16-Dihydroxyhexadecanoic acid (MNXM9650; chebi:692), C16H32O4, charge 0, SMILES O=C(O)CCCCCCCCC(O)CCCCCCO
- H2O (WATER; mnx:WATER), H2O, charge 0, SMILES [H]O[H]
EC numbers: 1.14.-.-

The same reaction in each source database:
- KEGG R09460 (16-hydroxypalmitate,NADPH:oxygen oxidoreductase (10-hydroxylating)): 16-Hydroxypalmitate + NADPH + Oxygen + H+ <=> 10,16-Dihydroxyhexadecanoic acid + NADP+ + H2O
- ModelSEED rxn16298 (16-hydroxypalmitate,NADPH:oxygen oxidoreductase (10-hydroxylating); R09460): NADPH + O2 + H+ + 16-Hydroxypalmitate = H2O + NADP + 10,16-Dihydroxyhexadecanoic acid
